Curated lipid reactions of one Arabidopsis thaliana enzyme (SwissLipids):

1. NADPH + 2-phytyl-1,4-naphthoquinone + H+ => 2-phytyl-1,4-naphthoquinol + NADP+ (RHEA:47745)

Together, these records describe NDC1 (Alternative NAD(P)H-ubiquinone oxidoreductase C1, chloroplastic/mitochondrial, Q8GXR9), Arabidopsis thaliana.